Purine and Pyrimidine Biosynthesis in Escherichia coli HS
Subsystem of iEcHS_1320, a genome-scale metabolic model of Escherichia coli HS. It holds 26 reactions and 22 genes.

reaction | equation | compartment | EC | gene rule | PMID
AIRC3: Phosphoribosylaminoimidazole carboxylase (mutase rxn) | 5-amino-1-(5-phospho-D-ribosyl)imidazole-4-carboxylate <=> 5-phosphoribosyl-5-carboxyaminoimidazole | cytosol | 5.4.99.18 | purE [EcHS_A0598] | -
ASPCT: Aspartate carbamoyltransferase | L-Aspartate + Carbamoyl phosphate => N-Carbamoyl-L-aspartate + H+ + Phosphate | cytosol | 2.1.3.2 | (pyrI [EcHS_A4500] and pyrB [EcHS_A4501]) or pyrB [EcHS_A4501] | -
DHORTS: Dihydroorotase | (S)-Dihydroorotate + H2O <=> N-Carbamoyl-L-aspartate + H+ | cytosol | 3.5.2.3 | pyrC [EcHS_A1185] | -
CTPS2: CTP synthase (glutamine) | ATP + L-Glutamine + H2O + UTP => ADP + CTP + L-Glutamate + 2 H+ + Phosphate | cytosol | 6.3.4.2 | pyrG [EcHS_A2924] | -
DHORD2: Dihydoorotic acid dehydrogenase (quinone8) | (S)-Dihydroorotate + Ubiquinone-8 => Orotate + Ubiquinol-8 | cytosol | - | pyrD [EcHS_A1054] | -
ORPT: Orotate phosphoribosyltransferase | Orotidine 5'-phosphate + Diphosphate <=> Orotate + 5-Phospho-alpha-D-ribose 1-diphosphate | cytosol | 2.4.2.10 | pyrE [EcHS_A3851] | -
GLUPRT: Glutamine phosphoribosyldiphosphate amidotransferase | L-Glutamine + H2O + 5-Phospho-alpha-D-ribose 1-diphosphate => L-Glutamate + Diphosphate + 5-Phospho-beta-D-ribosylamine | cytosol | 2.4.2.14 | purF [EcHS_A2463] | -
PRAGSr: Phosphoribosylglycinamide synthase | ATP + Glycine + 5-Phospho-beta-D-ribosylamine <=> ADP + N1-(5-Phospho-D-ribosyl)glycinamide + H+ + Phosphate | cytosol | 6.3.4.13 | purD [EcHS_A4239] | -
GARFT: Phosphoribosylglycinamide formyltransferase | 10-Formyltetrahydrofolate + N1-(5-Phospho-D-ribosyl)glycinamide <=> N2-Formyl-N1-(5-phospho-D-ribosyl)glycinamide + H+ + 5,6,7,8-Tetrahydrofolate | cytosol | 2.1.2.2 | purN [EcHS_A2635] | -
PRFGS: Phosphoribosylformylglycinamidine synthase | ATP + N2-Formyl-N1-(5-phospho-D-ribosyl)glycinamide + L-Glutamine + H2O => ADP + 2-(Formamido)-N1-(5-phospho-D-ribosyl)acetamidine + L-Glutamate + H+ + Phosphate | cytosol | 6.3.5.3 | purL [EcHS_A2710] | -
PRAIS: Phosphoribosylaminoimidazole synthase | ATP + 2-(Formamido)-N1-(5-phospho-D-ribosyl)acetamidine => ADP + 5-amino-1-(5-phospho-D-ribosyl)imidazole + 2 H+ + Phosphate | cytosol | 6.3.3.1 | purM [EcHS_A2634] | -
AIRC2: Phosphoribosylaminoimidazole carboxylase | 5-amino-1-(5-phospho-D-ribosyl)imidazole + ATP + Bicarbonate => 5-phosphoribosyl-5-carboxyaminoimidazole + ADP + H+ + Phosphate | cytosol | 6.3.4.18 | purK [EcHS_A0597] | -
AICART: Phosphoribosylaminoimidazolecarboxamide formyltransferase | 10-Formyltetrahydrofolate + 5-Amino-1-(5-Phospho-D-ribosyl)imidazole-4-carboxamide <=> 5-Formamido-1-(5-phospho-D-ribosyl)imidazole-4-carboxamide + 5,6,7,8-Tetrahydrofolate | cytosol | 2.1.2.3 | purH [EcHS_A4240] | -
IMPC: IMP cyclohydrolase | H2O + IMP <=> 5-Formamido-1-(5-phospho-D-ribosyl)imidazole-4-carboxamide | cytosol | 2.1.2.3, 3.5.4.10 | purH [EcHS_A4240] | -
GART: GAR transformylase-T | ATP + Formate + N1-(5-Phospho-D-ribosyl)glycinamide => ADP + N2-Formyl-N1-(5-phospho-D-ribosyl)glycinamide + H+ + Phosphate | cytosol | 2.1.2.- | purT [EcHS_A1941] | -
DHORD5: Dihydroorotic acid (menaquinone-8) | (S)-Dihydroorotate + Menaquinone 8 => Menaquinol 8 + Orotate | cytosol | - | pyrD [EcHS_A1054] | -
OMPDC: Orotidine-5'-phosphate decarboxylase | H+ + Orotidine 5'-phosphate => CO2 + UMP | cytosol | 4.1.1.23 | pyrF [EcHS_A1393] | -
PRASCSi_copy1: Phosphoribosylaminoimidazolesuccinocarboxamide synthase | 5-amino-1-(5-phospho-D-ribosyl)imidazole-4-carboxylate + L-Aspartate + ATP => (S)-2-[5-Amino-1-(5-phospho-D-ribosyl)imidazole-4-carboxamido]succinate + ADP + H+ + Phosphate | cytosol | 6.3.2.6 | purC [EcHS_A2607] | -
ADSL2r: Adenylosuccinate lyase | (S)-2-[5-Amino-1-(5-phospho-D-ribosyl)imidazole-4-carboxamido]succinate <=> 5-Amino-1-(5-Phospho-D-ribosyl)imidazole-4-carboxamide + Fumarate | cytosol | 4.3.2.2 | purB [EcHS_A1251] | -
ADSL1r: Adenylsuccinate lyase | N6-(1,2-Dicarboxyethyl)-AMP <=> AMP + Fumarate | cytosol | 4.3.2.2 | purB [EcHS_A1251] | -
DHORDfum: Fumarate dependent DHORD | (S)-Dihydroorotate + Fumarate => Orotate + Succinate | cytosol | 1.3.98.1 | - | -
PRASCSi_copy2: Phosphoribosylaminoimidazolesuccinocarboxamide synthase | 5-amino-1-(5-phospho-D-ribosyl)imidazole-4-carboxylate + L-Aspartate + ATP <=> (S)-2-[5-Amino-1-(5-phospho-D-ribosyl)imidazole-4-carboxamido]succinate + ADP + H+ + Phosphate | cytosol | 6.3.2.6 | purC [EcHS_A2607] | -
ADSS: Adenylosuccinate synthase | L-Aspartate + GTP + IMP => N6-(1,2-Dicarboxyethyl)-AMP + GDP + 2 H+ + Phosphate | cytosol | 6.3.4.4 | purA [EcHS_A4420] | -
GMPR: GMP reductase | GMP + 2 H+ + NADPH => IMP + NADP+ + Ammonium | cytosol | 1.7.1.7 | guaC [EcHS_A0109] | -
IMPD: IMP dehydrogenase | H2O + IMP + NAD+ => H+ + NADH + Xanthosine 5'-phosphate | cytosol | 1.1.1.205 | guaB [EcHS_A2659] | -
GMPS2: GMP synthase | ATP + L-Glutamine + H2O + Xanthosine 5'-phosphate => AMP + L-Glutamate + GMP + 2 H+ + Diphosphate | cytosol | 6.3.5.2 | guaA [EcHS_A2658] | -

Genes: purB, purA, purH, purK, purE, pyrI, pyrB, pyrG, pyrD, pyrC, purN, purT, purF, guaC, guaA, guaB, pyrF, pyrE, purL, purD, purM, purC